# Catecholamine biosynthesis, tyrosine => dopamine => noradrenaline => adrenaline
KEGG module M00042
Class: Pathway modules > Amino acid metabolism > Aromatic amino acid metabolism

Reaction steps:
(1) L-Tyrosine => 3,4-Dihydroxy-L-phenylalanine. L-Tyrosine + Oxygen <=> 3,4-Dihydroxy-L-phenylalanine + H2O (R00731, EC 1.14.18.1); catalysed by tyrosinase (TYR, K00505). Genes: human TYR. Alternatively: Tetrahydrobiopterin + L-Tyrosine + Oxygen <=> 3,4-Dihydroxy-L-phenylalanine + Dihydrobiopterin + H2O (R01815, EC 1.14.16.2); catalysed by tyrosine 3-monooxygenase (TH, K00501). Genes: human TH.
(2) 3,4-Dihydroxy-L-phenylalanine => Dopamine. 3,4-Dihydroxy-L-phenylalanine <=> Dopamine + CO2 (R02080, EC 4.1.1.25, 4.1.1.28); catalysed by aromatic-L-amino-acid/L-tryptophan decarboxylase (DDC, TDC, K01593). Genes: human DDC; Arabidopsis AAS.
(3) Dopamine => L-Noradrenaline. Dopamine + 2 Ascorbate + Oxygen <=> L-Noradrenaline + 2 Monodehydroascorbate + H2O (R02535, EC 1.14.17.1); catalysed by dopamine beta-monooxygenase (DBH, K00503). Genes: human DBH.
(4) L-Noradrenaline => L-Adrenaline. S-Adenosyl-L-methionine + L-Noradrenaline <=> S-Adenosyl-L-homocysteine + L-Adrenaline (R02533, EC 2.1.1.28); catalysed by phenylethanolamine N-methyltransferase (PNMT, K00553). Genes: human PNMT.

Required orthologs, block by block:
(1) tyrosinase (TYR, K00505) or tyrosine 3-monooxygenase (TH, K00501)
(2) aromatic-L-amino-acid/L-tryptophan decarboxylase (DDC, TDC, K01593)
(3) dopamine beta-monooxygenase (DBH, K00503)
(4) phenylethanolamine N-methyltransferase (PNMT, K00553)

Logical definition:
(K00505,K00501) K01593 K00503 K00553

Organisms with the complete set:
* 469 genomes: Animals 453, Other 16
* Including Homo sapiens (human), Mus musculus (house mouse)

Pathways:
* Tyrosine metabolism (map00350)
* Metabolic pathways (map01100)
